PYV0094
Homo sapiens, PhosphoSitePlus kinase-substrate dataset

Notation: residue and position, then seven residues on each side, with modifiable residues in lower case

Substrates (1):
- LCK (LCK proto-oncogene, Src family tyrosine kinase): Y394 RLIEDNEytAREGAk in PK_Tyr_Ser-Thr (in vivo, bacteria kinase)
